Organism: Homo sapiens
Source: HTRIdb
Content: experimentally verified transcription factor binding to human genes, grouped by technique and paper

Chromatin Immunoprecipitation, PMID 21672318 (1):
- UTRN (utrophin)

Transcription factor: EN1 (engrailed homeobox 1)
